SNRNP40 (small nuclear ribonucleoprotein 40kDa (U5))
Signalling relations curated in SPIKE. Organism: Homo sapiens.

Member of: U5 snRNP (complex)
Interacts with: DDB1 (Y2H) [PMID 17145710]; GRWD1 (Y2H) [PMID 17145710]; PRPF8 (Y2H) [PMID 17145710, 17353931]; SNRNP200 (Y2H) [PMID 9774689, 17145710, 17353931]; CD2BP2 (Y2H) [PMID 17145710, 17353931]; DDR1 (IP) [PMID 16169070]; EFTUD2 (Y2H) [PMID 9774689, 17145710, 17353931]; SNRPB2 (Y2H) [PMID 17145710, 17353931]; WDR5 (Y2H) [PMID 17145710]; SF3B1 (Y2H) [PMID 17145710, 17353931]; PFDN2 (Y2H) [PMID 17145710, 17353931]; CCNH (Y2H) [PMID 16169070]; CUL4B (Y2H) [PMID 17145710]; DDX23 (Y2H) [PMID 17145710]; ACP5 (IP) [PMID 16169070]; EIF4G1 (IP) [PMID 9774689]; MAGEA6 (Y2H) [PMID 17145710, 17353931]; PRPF6 (Y2H) [PMID 17145710, 17353931]